SynGO synapse annotation of Fbxo45
Organism: Mus musculus
Type: Gene Ontology causal activity model
Rationale: Fbxo45 is enriched in synaptic fractions. Fbxo45 immunoreactivity colocalizes with a presynaptic marker, VGlut1, and a postsynaptic marker, PSD-95 in both pre- and postsynaptic structures of excitatory hippocampal neurons in culture. Analyses using immunoelectron microscopy revealed expression of Fbxo45 (brain region not specified). 25/4/2017 Pim - "Cytosol" was infered from the observation that Fbxo45 does not associate with recognizable intracellular structures and the absence of membrane-targeting domains in the Fbxo45 protein.. Experimental description: Fig. 3A/B: immunoblot analysis of Fbxo45 in adult **mice** is shown. Fig. 3C: "immunocytochemistry of primary cultured **rat** hippocampal neurons expressing Fbxo45 is shown." Fig. 3D: Immuno-EM on froze brain sections, **mouse** (see below) 25/4/2017 Pim - Contacted the authors asking for species of tissue used in Fig 3D. The authors answered: "Dear Dr. Pim van Nierop, Thank you for asking. I'm Hirobumi Tada, first author in JBC paper. We used mouse in the EM study. Sincerely yours, Hirobumi Tada " Since the highest resolution data is obtianed with *mouse* species. I propose to annotate the mouse protein.

Annotated activities:
1. activity of Fbxo45 [PMID 19996097]
   occurs in: postsynaptic cytosol (part of glutamatergic synapse (part of hippocampal formation)) [PMID 19996097]

Gene products: Fbxo45